Organism: Fagopyrum esculentum subsp. ancestrale (Wild buckwheat)

Sub-pathway: malonyl-CoA from acetyl-CoA
Step 1 of 1: Acetyl-coenzyme A carboxylase carboxyl transferase subunit beta, chloroplastic, gene accD, UniProt B2XWL4, EC 2.1.3.15
  N(6)-carboxybiotinyl-L-lysyl-[protein] + acetyl-CoA = N(6)-biotinyl-L-lysyl-[protein] + malonyl-CoA [RHEA:54728]
  Cofactors: Zn(2+)
  Location: Plastid, chloroplast stroma
  Evidence for the pathway: by sequence model

Pathway: malonyl-CoA biosynthesis (lipid metabolism) in Fagopyrum esculentum subsp. ancestrale (Wild buckwheat).
